# P2RX3
Organism: Homo sapiens
Protein name: P2X purinoceptor 3

Ligands in cell-cell communication lists:
Adenosine triphosphate: listed by MEBOCOST, MetaLinksDB; metabolite receptor; metabolite activation; score 987; PMID 24335194
ADP: listed by MetaLinksDB; metabolite activation; score 815
Uridine 5'-diphosphate: listed by MetaLinksDB; metabolite activation; score 800
Uridine triphosphate: listed by MetaLinksDB; metabolite activation; score 834